Candidate Homo sapiens genes, from OCR of the figure and alias matching: NECTIN1, NR1I2, ATP6AP2, DDR1, DDR2, PTGS2

Caption: Radiation-induced bystander effect (RIBE). Ionizing radiation can directly cause DNA damage and activate the DNA damage response and repair reactions pathway (DDR/R), while the latter activates macrophages through the release of damage-associated molecular pattern molecules (DAMPs), thereby further enhancing the inflammatory and immune response. The reactive oxygen species (ROS)/nitric oxide (NO) and various cytokines produced by the damaged cells eventually crosstalk with the bystander cells through various paths, causing damage to the cells. PGE2: prostaglandin E2; PRR: pattern recognition receptor.
Paper: Mechanism and Protection of Radiotherapy Induced Sensorineural Hearing Loss for Head and Neck Cancer. Wenxia Shi, et al. Biomed Res Int. 2021;2021:3548706. PMC8714384, F3
Pathway figure: Mechanism and Protection of Radiotherapy Induced Sensorineural Hearing Loss for Head and Neck Cancer
